Mechanism of feedback inhibition of EGFR by Mig6 (adapted from Park et al., 2015)
Mechanistic insights into differential requirement of receptor dimerization for oncogenic activation of mutant EGFR and its clinical perspective. Jeonghee Cho. BMB Rep. 2020 Mar 31;53(3):133-141. PMC7118354, F3

Model for mechanism of feedback inhibition of EGFR by Mig6 (adapted from Park et al., 2015). Activated EGFR upregulates the expression of Mig6 via the Ras-RAF-Map kinase signaling pathway. Mig6 segment 1 binds to dimerization interface of EGFR monomer and block the further asymmetric dimerization. In addition, Src activated by EGFR phosphorylates Mig6 on Y395 in segment 2. This phospho-segment 2 of Mig6 interact with EGFR and is further phosphorylated on Y394, which renders it a potent inhibitor of EGFR. After phosphorylation, segment 2 bound to EGFR rearranges to block the peptide-substrate binding cleft. A single Mig6 protein should be sufficient to inactivate the wildtype receptor, as only one subunit in the asymmetric dimer is active and able to phosphorylate Mig6.

Candidate Homo sapiens genes, from OCR of the figure and alias matching: EGFR, SRC
